Ortholog: CopG family transcriptional regulator, nickel-responsive regulator
KEGG ortholog K07722
Symbol: nikR

## Functional classification
* KEGG Orthology (KO) > Brite Hierarchies > Protein families: genetic information processing > Transcription factors
* Transcription factors > Prokaryotic Type > Ribbon-helix-helix > CopG family

## Genes in model organisms
* Escherichia coli K-12 MG1655: nikR

## Cross-references
* COG: COG0864
